Summary of the metabolic pathway in patients with ACVD
1H-NMR-Based Metabolomic Analysis of Cerebrospinal Fluid From Adult Bilateral Moyamoya Disease. Jin Pyeong Jeon, et al. Medicine (Baltimore). 2015 May;94(17):e629. PMC4603033, F4

Summary of the metabolic pathway in patients with ACVD. The red characters represent the metabolites identified in this study. The metabolites with arrows are significantly changed. A red or blue arrow shows the trend of the metabolites in ACVD compared with B-MMD or U-MMD, respectively. ACVD = atherosclerotic cerebrovascular disease, B-MMD = bilateral moyamoya disease, CoA = coenzyme A, U-MMD = unilateral MMD.
